Osteopontin/AvB3 signaling in the regulation of prostate cancer cell migration
Mechanisms of osteopontin and CD44 as metastatic principles in prostate cancer cells. Bhavik Desai, et al. Mol Cancer. 2007;6:18-18. PMC1828067, F7

A schematic representation of osteopontin/αvβ3 signaling in the regulation of prostate cancer cell migration. PC3 cells bind osteopontin through integrin αvβ3 in an RGD-dependent manner. Integrin αvβ3 increases Rho GTPase activity through down stream signaling pathway that involves RANKL [62] or tyrosine phosphorylation of several signaling molecules such as Src, PYK2, FAK, and p130Cas associated with integrin [10,64]. Rho activation increases CD44 surface expression [10,32] that resulted in the activation of MMP-9. The interaction of CD44 with MMP-9 on the cell surface may have a role in the degradation of ECM to facilitate cell migration. Bisphosphonates (BPs) inhibit CD44 surface interaction with MMP-9 either partially or completely. The signaling pathway and the target molecules that exhibit the inhibitory effects of BP treatment are indicated by dotted arrows and 'X'. A decrease (indicated by inverted red arrow) in CD44 surface expression, MMP-9 interaction with CD44 on the cell surface, MMP-9 secretion, and cell migration was observed in cells treated with BP. PC3/OPN cells treated with BPs reproduce the changes observed in PC3/SiRNA and PC3/OPN (RGA) The possible reason for these effects may be due to reduced αvβ3 -signaling in PC3/OPN (RGA) and PC3/SiRNA cells or targeting of αvβ3-signaling pathway by BPs.

Possible Homo sapiens genes, matched automatically to the figure's text: CD44, SRC, RHO
Possible Mus musculus genes, matched automatically to the figure's text: Cd44, Src, Rho
